Glycerone-phosphate (cpd00095) in ModelSEED biochemistry

formula C3H5O6P, charge -2, mass 169.0; SMILES O=C(CO)COP(=O)([O-])[O-]; InChIKey GNGACRATGGDKBX-UHFFFAOYSA-L

Synonyms: 3-hydroxy-2-oxopropyl phosphate; DHAP; Dihydroxyacetone phosphate; Dihydroxyacetonephosphate; Glycerone phosphate; di-OH-acetone-P; dihydroxy-acetone phosphate; dihydroxy-acetone-phosphate

KEGG C00111; MetaCyc DIHYDROXY-ACETONE-PHOSPHATE; ChEBI 57642; BiGG dhap

Formed in:
- NAD + Glycerol-3-phosphate <=> NADH + H+ + Glycerone-phosphate (rxn00611, EC 1.1.1.8, 1.1.1.94)
- NADP + Glycerol-3-phosphate <=> NADPH + H+ + Glycerone-phosphate (rxn00612, EC 1.1.1.94)
- O2 + Glycerol-3-phosphate => H2O2 + Glycerone-phosphate (rxn00614, EC 1.1.3.21)
- ATP + Glycerone <=> ADP + H+ + Glycerone-phosphate (rxn00744, EC 2.7.1.29)
- Phosphoenolpyruvate + Glycerone => Pyruvate + Glycerone-phosphate (rxn00745, EC 2.7.1.121)
- Erythrulose 1-phosphate <=> Formaldehyde + Glycerone-phosphate (rxn00746, EC 4.1.2.2)
- Glyceraldehyde3-phosphate <=> Glycerone-phosphate (rxn00747, EC 5.3.1.1)
- D-fructose-1,6-bisphosphate <=> Glycerone-phosphate + Glyceraldehyde3-phosphate (rxn00786, EC 4.1.2.13)
- D-Tagatose 1,6-biphosphate <=> Glycerone-phosphate + Glyceraldehyde3-phosphate (rxn00787, EC 4.1.2.40)
- DKHP <=> Glycerone-phosphate + 3-Oxopropanoate (rxn01176, EC 4.1.2.29)
- L-Xylulose 1-phosphate <=> Glycerone-phosphate + Glycolaldehyde (rxn01308, EC 4.1.2.19)
- Sedoheptulose 1,7-bisphosphate <=> Glycerone-phosphate + D-Erythrose4-phosphate (rxn01334, EC 4.1.2.-, 4.1.2.13)
- L-Fuculose1-phosphate <=> Glycerone-phosphate + L-Lactaldehyde (rxn01620, EC 4.1.2.17)
- L-Rhamnulose 1-phosphate <=> Glycerone-phosphate + L-Lactaldehyde (rxn01621, EC 4.1.2.19)
- D-fructose-1-phosphate <=> Glycerone-phosphate + D-Glyceraldehyde (rxn01870, EC 4.1.2.13)
- Glycerol-3-phosphate + Menaquinone 7 <=> Glycerone-phosphate + mql7 (rxn05739, EC 1.1.99.5)
- ATP + 2-Inosose => ADP + 2 H+ + Glycerone-phosphate + 3-Oxopropanoate (rxn05743)
- Glycerol-3-phosphate + A <=> Glycerone-phosphate + AH2 (rxn05900, EC 1.1.99.4, 1.1.99.5)
- Glycerol-3-phosphate + Ubiquinone-8 => Glycerone-phosphate + Ubiquinol-8 (rxn08556, EC 1.1.5.3, 1.1.99.5)
- Glycerol-3-phosphate + Menaquinone 8 <=> Glycerone-phosphate + Menaquinol 8 (rxn08557, EC 1.1.99.5)
- Glycerol-3-phosphate + 2-Demethylmenaquinone 8 <=> Glycerone-phosphate + 2-Demethylmenaquinol 8 (rxn08558, EC 1.1.5.3, 1.1.99.5)
- Glycerone-phosphate [outside] <=> Glycerone-phosphate [inside] (rxn09771)
- Glycerol-3-phosphate + methylmenaquinone 7 <=> Glycerone-phosphate + methymenaquinol 7 (rxn13709, EC 1.1.99.5)
- Glycerol-3-phosphate + Q <=> Glycerone-phosphate + Ubiquinol-8 (rxn13835)
- Glycerol-3-phosphate + Q <=> Glycerone-phosphate + QH2 (rxn14017, EC 1.1.5.3)
- Glycerol-3-phosphate + Chinone => Glycerone-phosphate + Quinol (rxn14229, EC 1.1.5.3)
- beta-D-Fructose 1,6-bisphosphate <=> Glycerone-phosphate + Glyceraldehyde3-phosphate (rxn15116, EC 4.1.2.13)
- NAD + DL-Glyceryl 1-phosphate <=> NADH + H+ + Glycerone-phosphate (rxn15545, EC 1.1.1.261)
- NADP + DL-Glyceryl 1-phosphate <=> NADPH + H+ + Glycerone-phosphate (rxn15546, EC 1.1.1.261)
- DL-Glyceryl 1-phosphate + NAD-P-OR-NOP <=> H+ + Glycerone-phosphate + NADH-P-OR-NOP (rxn16873, EC 1.1.1.261)
- D-ribulose-1-P <=> Glycerone-phosphate + Glycolaldehyde (rxn19443)
- Glycerol-3-phosphate + NAD-P-OR-NOP <=> H+ + Glycerone-phosphate + NADH-P-OR-NOP (rxn19848, EC 1.1.1.94)
- (3R,4S)-5-fluoro-5-deoxy-d-ribulose-1-phosphate <=> Glycerone-phosphate + Fluoroacetaldehyde (rxn22095)
- Glycerol-3-phosphate + Ubiquinones <=> Glycerone-phosphate + Ubiquinols (rxn26180, EC 1.1.5.3)
- Glycerol-3-phosphate + ETR-Quinones <=> Glycerone-phosphate + ETR-Quinols (rxn26196, EC 1.1.5.3)
- Glycerol-3-phosphate + Acceptor <=> Glycerone-phosphate + Donor-H2 (rxn27905, EC 1.1.99.5)
- Glycerol-3-phosphate + Quinones <=> Glycerone-phosphate + Reduced-Quinones (rxn28503, EC 1.1.5.3)
- D-Tagatose 1,6-biphosphate <=> 2 H+ + Glycerone-phosphate + Glyceraldehyde3-phosphate (rxn30063, EC 4.1.2.40)
- D-fructose-1,6-bisphosphate => Glycerone-phosphate + sn-glycero-3-Phospho-1-inositol (rxn30127)
- Ubiquinone-8 + DL-Glyceryl 1-phosphate => Glycerone-phosphate + Ubiquinol-8 (rxn30682)
- Phosphate + Quinolinate => Glycerone-phosphate + Iminoaspartate (rxn30754)
- Phosphate + H2O2 + Quinolinate => O2 + L-Aspartate + Glycerone-phosphate (rxn30755)
- FAD + DL-Glyceryl 1-phosphate <=> Glycerone-phosphate + FADH2 (rxn30880)
- DL-Glyceryl 1-phosphate + Unknown-Quinones <=> Glycerone-phosphate + Unknown-Quinols (rxn30988)
- 2 O2 + Glycerol-3-phosphate => H2O2 + Glycerone-phosphate (rxn31405)
- Fructose-1,6-Phosphate <=> Glycerone-phosphate + Glyceraldehyde3-phosphate (rxn33841, EC 4.1.2.13)
- Phosphate [inside] + Glycerone-phosphate [outside] <=> Phosphate [outside] + Glycerone-phosphate [inside] (rxn34082)
- Glycerol-3-phosphate + Ubiquinone-9 => Glycerone-phosphate + ubiquinol(9) (rxn37440, EC 1.1.5.3)
- Glycerol-3-phosphate + Ubidecarenone => Glycerone-phosphate + ubiquinol(10) (rxn37441, EC 1.1.5.3, 1.1.99.5)
- Glycerol-3-phosphate + Vitamin K1 <=> Glycerone-phosphate + Phytonadiol (rxn37445, EC 1.1.5.3)
- Glycerol-3-phosphate + Demethylphylloquinone <=> Glycerone-phosphate + 3-phytyl-1,4-naphtoquinol (rxn37632, EC 1.1.5.3)
- 2 H+ + Glycerol-3-phosphate + Plastoquinone A <=> Glycerone-phosphate + plastoquinol A (rxn37633, EC 1.1.5.3)
- Glycerol-3-phosphate + Ubiquinone-8 <=> Glycerone-phosphate + ubiquinol(8) (rxn37634, EC 1.1.5.3)
- Pyridoxal phosphate + L-Glutamate => L-Glutamine + Glycerone-phosphate + D-Ribulose5-phosphate (rxn38690, EC 2.4.2.-)
- Glycerol-3-phosphate + coenzyme-Q7 => Glycerone-phosphate + ubiquinol(7) (rxn38988, EC 1.1.99.5)
- Glycerol-3-phosphate + Ubiquinone-6 => Glycerone-phosphate + Ubiquinol-6 (rxn38990, EC 1.1.99.5)
- Glycerol-3-phosphate + p-Benzosemiquinone <=> H+ + Glycerone-phosphate + Quinol (rxn39010, EC 1.1.5.3)
- 5-deoxy-D-ribulose 1-phosphate <=> 2 H+ + Acetaldehyde + Glycerone-phosphate (rxn39252)
- Glycerol-3-phosphate + C15602 <=> Glycerone-phosphate + p-Hydroquinone (rxn39273)
- 2-Amino-4,5-dihydroxy-6-oxo-7-(phosphonooxy)heptanoate <=> Glycerone-phosphate + L-Aspartate4-semialdehyde (rxn40416, EC 4.1.2.56)
- H+ + (2R)-2-hydroxy-3-oxo-4-(phosphonatooxy)butanoate => CO2 + Glycerone-phosphate (rxn41039, EC 4.1.1.104)
- NAD + (2S,3R)-2,3-dihydroxy-4-(phosphonooxy)butanoate <=> NADH + CO2 + Glycerone-phosphate (rxn41534, EC 1.1.1.408)
- H+ + Glycerone + PTSH-PHOSPHORYLATED <=> Glycerone-phosphate + PTSH-MONOMER (rxn42033)
- Sedoheptulose 1-phosphate <=> Glycerone-phosphate + D-Erythrose (rxn42184, EC 4.1.2.13)
- 6-deoxy-6-sulfo-D-fructose 1-phosphate <=> Glycerone-phosphate + 2-Hydroxy-3-oxopropane-1-sulfonate (rxn42916, EC 4.1.2.57)
- H+ + (2S)-2-hydroxy-3-oxo-4-(phosphonatooxy)butanoate => CO2 + Glycerone-phosphate (rxn43321)
- NAD + 4-Phosphoerythronate <=> NADH + CO2 + Glycerone-phosphate (rxn44828, EC 1.1.1.409)
- Glycerol-3-phosphate + Menaquinones <=> Glycerone-phosphate + Menaquinols (rxn44862)
- 2-amino-4,5-dihydroxy-6-one-heptanoate 7-phosphate <=> Glycerone-phosphate + L-Aspartate4-semialdehyde (rxn47115, EC 4.1.2.56)
- Glycerol-3-phosphate + a_quinone <=> Glycerone-phosphate + a quinol (rxn49245)
- Glycerol-3-phosphate + a ubiquinone <=> Glycerone-phosphate + a ubiquinol (rxn49841)
- Glycerol-3-phosphate + a menaquinone <=> Glycerone-phosphate + a menaquinol (rxn49876)
- 6-deoxy-6-sulfo-D-fructose 1-phosphate <=> Glycerone-phosphate + (2S)-2-hydroxy-3-oxopropane 1-sulfonate (rxn51192)
- methylthioribulose-1-phosphate <=> Glycerone-phosphate + 2-(methylsulfanyl)acetaldehyde (rxn54187)
- Glyceraldehyde3-phosphate + apulose 4-phosphate <=> Glycerone-phosphate + D-Xylulose5-phosphate (rxn54202)
- 5-deoxy-D-ribulose 1-phosphate <=> Acetaldehyde + Glycerone-phosphate (rxn55023)
- Glycerol-3-phosphate + Sulfur-Acceptors <=> 2 H+ + Glycerone-phosphate + Donor-H2 (rxn56635)
- L-glycero-L-galacto-octuluronate-1-phosphate <=> Glycerone-phosphate + aldehydo-L-arabinuronate (rxn57493)
- H+ + Glycerone + PTSH-PHOSPHORYLATED <=> Glycerone-phosphate + Protein-Histidines (rxn57883)
- Glycerol-3-phosphate [inside] + Ubiquinone-6 [outside] => Glycerone-phosphate [inside] + Ubiquinol-6 [outside] (rxn58440)
- Glycerol-3-phosphate [inside] + ETR-Quinones [outside] <=> Glycerone-phosphate [inside] + ETR-Quinols [outside] (rxn58546)
- Glycerol-3-phosphate [inside] + Ubiquinones [outside] <=> Glycerone-phosphate [inside] + Ubiquinols [outside] (rxn58605)
- Glycerol-3-phosphate [inside] + Menaquinones [outside] <=> Glycerone-phosphate [inside] + Menaquinols [outside] (rxn58801)
- Glycerol-3-phosphate [inside] + MK-9 [outside] <=> Glycerone-phosphate [inside] + MKH2-9 [outside] (rxn58870)
Consumed in:
- Glycerone-phosphate + FADH2 => FAD + Glycerol-3-phosphate (rxn00616, EC 1.1.5.3, 1.1.99.5)
- H2O + Glycerone-phosphate => Phosphate + Glycerone (rxn00743, EC 3.1.3.1, 3.1.3.2)
- Glycerone-phosphate => Phosphate + 2-Oxopropanal (rxn00748, EC 4.2.3.3)
- Glycerone-phosphate + Iminoaspartate => 2 H2O + Phosphate + H+ + Quinolinate (rxn02988, EC 2.5.1.72)
- Glycerone-phosphate + Acyl-CoA <=> CoA + Acylglycerone phosphate (rxn05919, EC 2.3.1.42)
- Glycerone-phosphate + 0.27 Palmitoyl-CoA + 0.05 strcoa + 0.06 Lauroyl-CoA + 0.1 Myristoyl-CoA + 0.02 Decanoyl-CoA + 0.17 Hexadecenoyl-CoA + 0.09 Octadecynoyl-CoA + 0.24 Octadecenoyl-CoA <=> CoA + 0.01 1-Acyl-glycerone 3-phosphate, yeast-specific (rxn09547)
- Glycerone-phosphate [outside] + FADH2 [inside] => FAD [inside] + Glycerol-3-phosphate [outside] (rxn12986)
- FAD + L-Aspartate + Glycerone-phosphate => 2 H2O + Phosphate + H+ + FADH2 + Quinolinate (rxn13812)
- Glycerone-phosphate + L-Aspartate4-semialdehyde => 2 H2O + Phosphate + H+ + 3,4-AHBA (rxn15774)
- Glycerone-phosphate + ACYL-COA <=> CoA + CPD-415 (rxn17472, EC 2.3.1.42)
- O2 + L-Aspartate + Glycerone-phosphate => 2 H2O + Phosphate + H2O2 + H+ + Quinolinate (rxn20662)
- L-Alanine + Glycerone-phosphate <=> Pyruvate + serinol phosphate (rxn21621, EC 2.6.1.-, 2.6.1.M7)
- H2O + Phosphoenolpyruvate + Glycerone-phosphate <=> methanofuran biosynththesis intermediate MF1 (rxn24618)
- 2 H+ + Glycerone-phosphate + 2 e- <=> Glycerol-3-phosphate (rxn26179)
- Glycerone-phosphate => sn-glycero-3-Phospho-1-inositol (rxn30201)
- 2 H+ + Glycerone-phosphate + 2 e- <=> DL-Glyceryl 1-phosphate (rxn30986)
- Glycerone-phosphate + D-Erythrose4-phosphate <=> Cytosolic Sedoheptulose 1,7 Bisphosphate (rxn33866, EC 4.1.2.13)
- Glycerone-phosphate + 3-oxodecanoyl-acp <=> ACP + 2-oxo-3-(phosphooxy)propyl 3-oxodecanoate (rxn41091, EC 2.3.1.ch)
- Glycerone-phosphate + cis-octadec-9-enoyl-coa <=> CoA + Oleoylglycerone phosphate (rxn42021, EC 2.3.1.42)
- Glycerone-phosphate + 7-methyl-3-oxooctanoyl-ACP <=> ACP + 2-oxo-3-(phosphooxy)propyl 7-methyl-3-oxooctanoate (rxn43711)
- Glycerone-phosphate + 8-methyl-3-oxononanoyl-ACP <=> ACP + 2-oxo-3-(phosphooxy)propyl 8-methyl-3-oxononanoate (rxn45070)
- Glycerone-phosphate + a-3-oxo-8-methyl-decanoyl-acp <=> ACP + 2-oxo-3-(phosphooxy)propyl 8-methyl-3-oxodecanoate (rxn45235)
- Glycerone-phosphate + 3-Oxoacyl-[acyl-carrier protein] <=> ACP + CPD-19941 (rxn45609)
- Acetyl-CoA + Glycerone-phosphate <=> CoA + 3-hydroxy-2,4-pentadione-5-phosphate (rxn46396, EC 2.3.1.245)
- Glycerone-phosphate + Long-Chain-Acyl-CoAs <=> CoA + CPD-415 (rxn48179)
- Glycerone-phosphate + an acyl-CoA <=> CoA + Acylglycerone phosphate (rxn49157)
- Glycerone-phosphate + Palmitoyl-CoA <=> CoA + Palmitoylglycerone phosphate (rxn51234)
- Glycerone-phosphate + 3-Oxoacyl-[acyl-carrier protein] <=> ACP + a 2-oxo-3-(phosphooxy)propyl medium-chain 3-oxoalkanoate (rxn54172)
- L-Glutamate + Glycerone-phosphate <=> 2-Oxoglutarate + (S)-serinol phosphate (rxn56736)
- Glycerone-phosphate + a 7-methyl-3-oxooctanoyl-[acp] <=> ACP + 2-oxo-3-(phosphooxy)propyl 7-methyl-3-oxooctanoate (rxn58083)
- 2 H+ [inside] + Glycerone-phosphate [inside] + 2 e- [outside] <=> Glycerol-3-phosphate [inside] (rxn59177)